MSC (musculin)
Signalling relations curated in SPIKE. Organism: Homo sapiens.

- Interacts with: ID2 (IP) [PMID 16189514]; TCF4 (IP) [PMID 16189514]; EWSR1 (IP) [PMID 16189514, 16713569]